N1a-N1b:*-C5a:C1b-C1b; N1a-N1b:*-C5a:C1c-C1c
KEGG reaction class RC00352 (atom-type changes at the reaction centre, the different atoms and the matched atoms)

Substrate-product pairs:
* L-Ornithine / N2,N5-Dibenzoyl-L-ornithine

Reactions:
* 2 Benzoyl-CoA + L-Ornithine <=> 2 CoA + N2,N5-Dibenzoyl-L-ornithine (R00664)
